A KEGG ortholog group

[Functional classification]
  KEGG Orthology (KO) > Not Included in Pathway or Brite > Unclassified: genetic information processing > Viral proteins

Name of this ortholog: Steigviridae replicative DNA helicase
KEGG ortholog K26923
